Specific ginsenoside components induce ferroptosis in cancer cells by regulating multiple signaling pathways
Ginsenoside-Mediated Ferroptosis Regulation: Bidirectional Effects and Therapeutic Potential in Diseases. Yuanyuan Wang, et al. Int J Mol Sci. 2026 Apr;27(7). PMC13073028, F2

Mechanism by which specific ginsenoside components induce ferroptosis in cancer cells by regulating multiple signaling pathways. GRK1: ginsenoside RK1. GCK: ginsenoside CK. GRg3: ginsenoside Rg3. GRg5: ginsenoside Rg5. GRh3: ginsenoside Rh3. GRh4: ginsenoside Rh4. FSP1: ferroptosis suppressor protein 1. CoQ10: Coenzyme Q10. CoQ10H2: Coenzyme Q10 hydroquinone. FOXO1: Forkhead Box O1. SLC7A11: solute family 7 member 11. GPX4: glutathione peroxidase 4. miR-447a: microRNA-447a. PD-L1: Programmed Death-Ligand 1. HSPB1: heat shock protein family B (small) member 1. NCOA4: nuclear receptor coactivator 4. Stat3: Signal Transducer and Activator of Transcription 3. p53: Tumor Protein p53. NRF2: nuclear factor erythroid 2-related factor 2. GSDMD: gasdermin D. SIRT2: sirtuin 2. MDA: malondialdehyde. ROS: reactive oxygen species. GSH: glutathione

Candidate Homo sapiens genes, from OCR of the figure and alias matching: GRK1, GCK, FOXO1, STAT3, NCOA4, HSPB1, SLC7A11, GPX4, SIRT2, GSDMD
